Reaction: Mafenide (MNXM157652) + H(+) (MNXM1) + O2 (MNXM735438) + H2O (WATER) = 4-Formylbenzenesulfonamide (MNXM166368) + NH4(+) (MNXM729302) + H2O2 (MNXM732620)
Mass and charge balanced.
Compounds:
- Mafenide (MNXM157652; chebi:6633), C7H10N2O2S, charge 0, SMILES NCC1=CC=C(S(N)(=O)=O)C=C1
- H(+) (MNXM1; mnx:PROTON), H, charge 1, SMILES [H+]
- O2 (MNXM735438; chebi:15379), O2, charge 0, SMILES O=O
- H2O (WATER; mnx:WATER), H2O, charge 0, SMILES [H]O[H]
- 4-Formylbenzenesulfonamide (MNXM166368; sabiorkM:28164), C7H7NO3S, charge 0, SMILES NS(=O)(=O)C1=CC=C(C=O)C=C1
- NH4(+) (MNXM729302; chebi:28938), H4N, charge 1, SMILES [H][N+]([H])([H])[H]
- H2O2 (MNXM732620; chebi:16240), H2O2, charge 0, SMILES [H]OO[H]

The same reaction in each source database:
- SABIO-RK: H2O + O2 + 4-(Aminomethyl)benzenesulfonamide = NH3 + H2O2 + 4-Formylbenzenesulfonamide

Names: primary-amine oxidase
EC numbers: 1.4.3.21 (primary-amine oxidase)
Source identifiers: SABIO-RK 12924
MetaNetX MNXR131601
